THBD (thrombomodulin)
Signalling relations curated in SPIKE. Organism: Homo sapiens.

- Member of: activated thrombin:thrombomodulin (complex)
- Upstream: F2 activates (+) THBD. Extracted automatically from Kegg XML filespath:hsa04610
- Downstream: THBD activates (+) PROC. Extracted automatically from Kegg XML filespath:hsa04610
- Interacts with: F2 (Y2H) [PMID 17145710]; SERPINE1 (IP) [PMID 16713569]; IER3 (Y2H) [PMID 15451437]